cell cycle checkpoint protein
KEGG ortholog K02830
Symbol: HRAD1, RAD17
EC: 3.1.11.2

Pathways
- Homologous recombination (map03440)
- Cell cycle - yeast (map04111)
- Meiosis - yeast (map04113)
- Cellular senescence (map04218)

Functional classification
- KEGG Orthology (KO) > Brite Hierarchies > Protein families: genetic information processing > DNA repair and recombination proteins
- Enzymes > 3. Hydrolases > 3.1  Acting on ester bonds > 3.1.11  Exodeoxyribonucleases producing 5'-phosphomonoesters > 3.1.11.2  exodeoxyribonuclease III
- DNA repair and recombination proteins > Eukaryotic type > Check point factors > Rad9-Hus1-Rad1 complex
- DNA repair and recombination proteins > Eukaryotic type > Check point factors > Rad17-Mec3-Ddc1 complex

Genes in model organisms
- Homo sapiens (human): RAD1
- Mus musculus (house mouse): Rad1
- Drosophila melanogaster (fruit fly): Rad1
- Caenorhabditis elegans (nematode): mrt-2
- Saccharomyces cerevisiae (budding yeast): RAD17
- Arabidopsis thaliana (thale cress): AT4G17760
- Rattus norvegicus (rat): Rad1
- Danio rerio (zebrafish): rad1
- Schizosaccharomyces pombe (fission yeast): rad1
- Oryza sativa japonica (Japanese rice): 4340017

References
- Sohn SY and Cho Y. Crystal structure of the human rad9-hus1-rad1 clamp. J Mol Biol 390:490-502 (2009) doi:10.1016/j.jmb.2009.05.028
- Cotta-Ramusino C et al. A DNA damage response screen identifies RHINO, a 9-1-1 and TopBP1 interacting protein required for ATR signaling. Science 332:1313-7 (2011) doi:10.1126/science.1203430
- Lydall D and Weinert T. Yeast checkpoint genes in DNA damage processing: implications for repair and arrest. Science 270:1488-91 (1995) PMID:7491494
